MNXR103947: RE3524

Reaction: prostaglandin D2 = Delta12-Prostaglandin J2 + H2O
Mass and charge balanced.
Compounds:
- prostaglandin D2 (MNXM1105793; chebi:57406), C20H31O5, charge -1, SMILES CCCCC[C@H](O)/C=C/[C@H]1C(=O)C[C@H](O)[C@@H]1C/C=C\CCCC(=O)[O-]
- Delta12-Prostaglandin J2 (MNXM1371998; biggM:CE4876), C20H29O4, charge -1, SMILES CCCCC[C@H](O)CC=C1C(=O)C=C[C@@H]1CC=CCCCC(=O)[O-]
- H2O (WATER; mnx:WATER), H2O, charge 0, SMILES [H]O[H]

The same reaction in each source database:
- BiGG RE3524R (RE3524): H2O H2O + Delta12-Prostaglandin J2 = Prostaglandin D2
